a cis,cis-delta15,27-3-oxo-C46:2-[acp] (cpd28402) in ModelSEED biochemistry

formula C60H110N3O10PR2S, charge 0; SMILES *[NH2+][C@@H](COP(=O)([O-])OCC(C)(C)[C@@H](O)C(=O)NCCC(=O)NCCSC(=O)CC(=O)CCCCCCCCCCC/C=C\CCCCCCCCCC/C=C\CCCCCCCCCCCCCCCCCC)C(*)=O

Synonyms: cis-cis-D15-27-3-oxo-C46-2-ACPs

MetaCyc cis-cis-D15-27-3-oxo-C46-2-ACPs

Formed in:
- Malonyl-acyl-carrierprotein- + a cis,cis-delta13,25-C44:2-[acp] <=> CO2 + Holo-ACP-Synthases + a cis,cis-delta15,27-3-oxo-C46:2-[acp] (rxn26654, EC 2.3.1.179)
- Malonyl-acyl-carrierprotein- + a cis,cis-delta13,25-C44:2-[acp] <=> CO2 + ACP + a cis,cis-delta15,27-3-oxo-C46:2-[acp] (rxn48020)
Consumed in:
- NADPH + H+ + a cis,cis-delta15,27-3-oxo-C46:2-[acp] <=> NADP + a cis,cis-delta15,27-3-hydroxyC46:2-[acp] (rxn26668, EC 1.1.1.100)